multiple organisms: enzymatic reactions outside pathways, EC 3.4

Source: MetaCyc

Reactions:
- a protein + ATP + 2 H2O => 2 peptide + ADP + phosphate + 3 H+ (EC 3.4.21.92; 3.4.21.92-RXN)
   enzyme: ATP-dependent Clp protease [Escherichia coli], encoded by clpP (b0437) + clpA (b0882), clpX (b0438) + clpA (b0882) + clpP (b0437)
   enzyme: serine protease [Escherichia coli], encoded by clpP (b0437); inhibited by diisopropyl fluorophosphate
   enzyme: protease [Escherichia coli], encoded by clpP (b0437) + clpX (b0438)
- H2O + an [Equine arteritis virus replicase polyprotein 1a] => an [Equine arteritis virus non-structural protein 12] + an [Equine arteritis virus non-structural protein 11] + an [Equine arteritis virus RNA-directed RNA polymerase] + an [Equine arteritis virus helicase] (EC 3.4.21.114; RXN-8706)
   enzyme: equine arterivirus serine peptidase, gene not recorded
- a [protein]-N6-monoubiquitinyl-L-lysine + H2O => a [protein]-L-lysine + a [ubiquitin] C-terminal glycine (EC 3.4.19.12; 3.4.19.12-RXN)
   enzyme: deubiquitinase [Escherichia coli], encoded by elaD (b2269)
- a protein + 2 H2O + ATP => 2 peptide + ADP + phosphate + 3 H+ (EC 3.4.24.-; RXN-21299)
   enzyme: ATP-dependent zinc metalloendoprotease [Escherichia coli], encoded by hflC (b4175) + hflK (b4174) + ftsH (b3178); cofactors: Zn2+; inhibited by N-ethylmaleimide, vanadate
- a pseudolysin substrate + H2O => 2 peptide + 2 H+ (EC 3.4.24.26; 3.4.24.26-RXN)
   enzyme: pseudolysin [Pseudomonas aeruginosa], encoded by lasB (PA3724); cofactors: Zn2+, Ca2+
- H2O + an angiotensinogen => angiotensin I + a cleaved angiotensinogen (EC 3.4.23.15; 3.4.23.15-RXN)
   enzyme: renin-2, gene not recorded (protein renin-2 heavy chain + renin-2 light chain)
- a protein + H2O => 2 peptide + 2 H+ (EC 3.4.22.38; 3.4.22.38-RXN)
   enzyme: cathepsin K [Mus musculus], encoded by Ctsk (P55097)
- UDP-N-acetyl-α-D-muramoyl-L-alanyl-γ-D-glutamyl-meso-2,6-diaminopimeloyl-D-alanyl-D-alanine + H2O => UDP-N-acetylmuramoyl-L-alanyl-γ-D-glutamyl-meso-2,6-diaminopimeloyl-D-alanine + D-alanine (EC 3.4.17.8, 3.4.16.4; 3.4.17.8-RXN)
   enzyme: muramoyl pentapeptide carboxypeptidase [Escherichia coli], encoded by dacC (b0839); located in periplasm (sensu Gram-negative Bacteria), inner membrane (sensu Gram-negative Bacteria)
   enzyme: muramoylpentapeptide carboxypeptidase [Escherichia coli], encoded by dacA (b0632); inhibited by 6-aminopenicillanate, Mg2+, cephalosporin C, penicillin G, p-chloromercuribenzoate, ampicillin; located in periplasm (sensu Gram-negative Bacteria), inner membrane (sensu Gram-negative Bacteria)
- H2O + a dipeptide => 2 proteinogenic amino acid (EC 3.4.13.19; 3.4.13.19-RXN)
   enzyme: dehydropeptidase [Sus scrofa], encoded by DPEP1 (P22412); inhibited by cilastatin
   enzyme: Dipeptidase 1 [Homo sapiens], encoded by DPEP1 (P16444)
- H2O + a protein => 2 peptide (EC 3.4.23.49; 3.4.21.87-RXN)
   enzyme: protease [Escherichia coli], encoded by ompT (b0565)
- a PepB aminopeptidase substrate + H2O => a proteinogenic amino acid + a peptide (EC 3.4.11.23; RXN0-5204)
   enzyme: aminopeptidase [Escherichia coli], encoded by pepB (b2523); inhibited by o-phenanthroline; located in cytosol
- an N6-SAMP-[protein]-L-lysine + H2O => a [protein]-L-lysine + a [SAMP] C-terminal glycine (EC 3.4.19.15; RXN-16315)
   enzyme: deSAMPylase [Haloferax volcanii DS2], encoded by D4GTS4 (HVO_2505); cofactors: Zn2+; inhibited by N-ethylmaleimide (irreversible)
- H2O + a protein => 2 peptide + 2 H+ (EC 3.4.21.107; 3.4.21.107-RXN)
   enzyme: periplasmic serine endoprotease DegP [Escherichia coli], encoded by degP (b0161)
   enzyme: β-barrel assembly-enhancing protease [Escherichia coli], encoded by bepA (b2494)
- an archaeal preflagellin + H2O => an archaeal flagellin + a leader sequence (EC 3.4.23.52; RXN-12619)
   enzyme: preflagellin peptidase [Methanococcus voltae], encoded by flaK (Q8NKW5)
- H2O + an insulin-like growth factor-binding protein 5 => 2 peptide (EC 3.4.24.79; RXN-11692)
   enzyme: insulin-like growth factor binding protein-5 protease [Homo sapiens], encoded by PAPPA (Q13219)
- Nα,Nε-diacetyl-lysyl-D-alanyl-D-alanine + H2O <=> Nα,Nε-diacetyl-lysyl-D-alanine + D-alanine (EC 3.4.16.4; RXN-19249)
   enzyme: D-alanyl-D-alanine carboxypeptidase [Escherichia coli], encoded by dacC (b0839), dacD (b2010); located in periplasm (sensu Gram-negative Bacteria), inner membrane (sensu Gram-negative Bacteria)
   enzyme: D-alanyl-D-alanine carboxypeptidase [Escherichia coli], encoded by dacA (b0632); inhibited by p-hydroxymercuribenzoate, p-chloromercuribenzoate, formaldehyde, N-ethylmaleimide; located in periplasm (sensu Gram-negative Bacteria), inner membrane (sensu Gram-negative Bacteria)
- an N-acylated peptide + H2O => an N-acylated amino acid + a peptide (EC 3.4.19.1; ACYLAMINOACYL-PEPTIDASE-RXN)
   enzyme: acylaminoacyl-peptidase [Homo sapiens], encoded by APEH (P13798)
- H2O + aggrecan => an aggrecan cleavage product (EC 3.4.24.82; RXN-11702)
   enzyme: aggrecanase, gene not recorded (protein ADAMTS-4 endopeptidase)
- a peptide with a penultimate glycine + H2O => a peptide with a C-terminal glycine + an amino acid (EC 3.4.17.4; GLY-X-CARBOXYPEPTIDASE-RXN)
   enzyme: carboxypeptidase [Saccharomyces cerevisiae], encoded by CPS1 (YJL172W)
- H2O + an [Equine arteritis virus replicase polyprotein 1ab] => an [Equine arteritis virus non-structural protein 8] + an [Equine arteritis virus non-structural protein 7] + an [Equine arteritis virus non-structural protein 6] + an [Equine arteritis virus non-structural protein 5] + an [Equine arteritis virus non-structural protein 12] + an [Equine arteritis virus non-structural protein 11] + an [Equine arteritis virus RNA-directed RNA polymerase] + an [Equine arteritis virus helicase] (EC 3.4.21.114; 3.4.21.114-RXN)
   enzyme: equine arterivirus serine peptidase, gene not recorded
- (glutathion-S-yl)-bimane + H2O => S-bimane-L-cysteinylglycine + L-glutamate (EC 3.4.19.13; RXN-19572)
   enzyme: (glutathion-S-yl)-bimane γ-glutamate hydrolase [Saccharomyces cerevisiae], encoded by ECM38 (YLR299W); located in vacuolar membrane, storage vacuole
   enzyme: (glutathion-S-yl)-bimane γ-glutamyl hydrolase [Arabidopsis thaliana], encoded by GGT4 (At4g29210); inhibited by acivicin; located in vacuole
- a peptide with an N-terminal Xaa-L-proline + H2O => a proteinogenic amino acid + a peptide with an N-terminal L-proline + H+ (EC 3.4.11.9, 3.4.11.1; 3.4.11.1-RXN)
   enzyme: aminopeptidase [Escherichia coli], encoded by pepA (b4260); cofactors: Zn2+; activated by hydrogencarbonate; located in cytosol
   enzyme: neutral leucine aminopeptidase, gene not recorded
   enzyme: cytosolic leucyl aminopeptidase [Rattus norvegicus], encoded by LAP3 (Q68FS4); activated by Zn2+ (allosteric), Co2+ (allosteric); inhibited by N-P-tosyl-L-phenylalanyl chloromethyl ketone, N-P-tosyl-L-lysinechloromethyl ketone, puromycin
- a protein + H2O => 2 peptide + 2 H+ (EC 3.4.21.102; 3.4.21.102-RXN)
   enzyme: tail-specific protease [Escherichia coli], encoded by prc (b1830); inhibited by Zn2+, phenylmethanesulfonyl fluoride, diisopropyl fluorophosphate, N-P-tosyl-L-phenylalanyl chloromethyl ketone
- a farnesylated protein that ends with a CaaX sequence + H2O => a [protein] C-terminal S-farnesyl-L-cysteine + a tripeptide (EC 3.4.24.84; RXN-11698)
   enzyme: prenyl protein-specific endoprotease [Saccharomyces cerevisiae], encoded by STE24 (YJR117W); cofactors: Zn2+
- an MPP-processed mitochondrial protein + H2O => a fully-processed mitochondrial protein + a peptide (EC 3.4.11.26; RXN-12488)
   enzyme: intermediate cleaving peptidase [Saccharomyces cerevisiae], encoded by ICP55 (YER078C)
- H2O + a collagenase => a procollagenase + a peptide (EC 3.4.24.80; RXN-11700)
   enzyme: matrix metalloproteinase [Homo sapiens], encoded by MMP14 (P50281)
- H2O + an insulin-like growth factor-binding protein 4 => 2 peptide (EC 3.4.24.79; RXN-11688)
   enzyme: insulin-like growth factor binding protein-4 protease [Homo sapiens], encoded by PAPPA (Q13219); cofactors: Zn2+
- S-benzyl-L-cysteinylglycine + H2O => S-benzyl-L-cysteine + glycine (EC 3.4.13.23; RXN-19568)
   enzyme: S-benzyl-L-cysteinylglycine dipeptidase [Corynebacterium striatum], encoded by tpdA (B2KZE7); inhibited by o-phenanthroline, dipicolinate
- a [peptide]-with a C-terminal L-arginine + H2O => a peptide + L-arginine (EC 3.4.17.10, 3.4.17.20, 3.4.16.6, 3.4.17.12, 3.4.17.2, 3.4.17.22; 3.4.17.12-RXN)
   enzyme: carboxypeptidase D [Saccharomyces cerevisiae], encoded by KEX1 (YGL203C)
- a dipeptidyl-peptidase I substrate + H2O => a dipeptide + a peptide + 2 H+ (EC 3.4.14.1; 3.4.14.1-RXN)
   enzyme: dipeptidyl-aminopeptidase, gene not recorded (protein dipeptidyl-peptidase 1 light chain + dipeptidyl-peptidase 1 heavy chain + dipeptidyl-peptidase 1 exclusion domain chain)
- 3-(glutathion-S-yl)-hexan-1-ol + H2O => S-(1-hydroxyhexan-3-yl)-L-cysteinylglycine + L-glutamate (EC 3.4.19.13; RXN-19627)
   enzyme: 3-(glutathion-S-yl)-hexan-1-ol γ-glutamate hydrolase [Saccharomyces cerevisiae], encoded by ECM38 (YLR299W); located in vacuolar membrane, storage vacuole
- glutathione + H2O => γ-L-glutamyl-L-cysteine + glycine (EC 3.4.17.25; RXN-19585)
   enzyme: glutathione glycine hydrolase [Nostoc sp. PCC 7120], encoded by alr0975 (Q8YY76)
- a [peptide] with N-terminal β aspartate + H2O => L-aspartate + a peptide (EC 3.4.19.5; 3.4.19.5-RXN)
   enzyme: beta-aspartyl peptidase, gene not recorded (protein isoaspartyl peptidase/L-asparaginase alpha chain + isoaspartyl peptidase/L-asparaginase beta chain)
- a lipid II + H2O => a N-acetylglucosamine--N-acetylmuramyl-(tetrapeptide) pyrophosphoryl-undecaprenol + D-alanine (EC 3.4.16.4; 3.4.16.4-RXN)
   enzyme: D-Ala-D-Ala carboxypeptidase [Staphylococcus aureus], encoded by pbp4 (P72355)
   enzyme: D,D-carboxypeptidase [Enterococcus gallinarum], encoded by vanXY (EGM181_06555); located in cytosol
- an exoaminopeptidase substrate + H2O => a peptide + a proteinogenic amino acid + 2 H+ (EC 3.4.11.-; RXN0-5051)
   enzyme: metalloaminopeptidase [Escherichia coli], encoded by ypdE (b2384); cofactors: Cu2+, Mn2+, Ni2+, Co2+
- a peptide with an N-terminal L-alanine + H2O => L-alanine + a peptide (EC 3.4.11.14, 3.4.11.2; 3.4.11.2-RXN)
   enzyme: alanyl aminopeptidase [Escherichia coli], encoded by pepN (b0932); located in cytosol, inner membrane (sensu Gram-negative Bacteria)
- N-acetyl-muramoyl-(L-alanyl-γ-D-glutamyl-L-lysyl-D-alanyl-D-alanine) + H2O <=> N-acetyl-muramoyl-(L-alanyl-γ-D-glutamyl-L-lysyl-D-alanine) + D-alanine (EC 3.4.16.4; RXN-19256)
   enzyme: D-alanyl-D-alanine carboxypeptidase [Escherichia coli], encoded by dacC (b0839); located in periplasm (sensu Gram-negative Bacteria), inner membrane (sensu Gram-negative Bacteria)
- a protein + H2O => 2 peptide + 2 H+ (EC 3.4.24.-; RXN0-3221)
   enzyme: metalloprotease [Escherichia coli], encoded by loiP (b2936)
- a peptidyl-dipeptidase Dcp substrate + H2O => a peptide + a dipeptide (EC 3.4.15.5; 3.4.15.5-RXN)
   enzyme: peptidyl-dipeptidase [Escherichia coli], encoded by dcp (b1538); cofactors: Zn2+; activated by Zn2+, Mn2+, Co2+, Mg2+, Ca2+; inhibited by Ni2+, EDTA, captopril, Hg2+, Cu2+, o-phenanthroline, Zn2+
- carnosine + H2O => β-alanine + L-histidine (EC 3.4.13.20; 3.4.13.20-RXN)
   enzyme: Beta-Ala-His dipeptidase [Homo sapiens], encoded by CNDP1 (UNQ1915/PRO4380)
- L-alanyl-γ-D-glutamyl-L-lysyl-D-alanyl-D-alanine + H2O <=> L-alanyl-γ-D-glutamyl-L-lysyl-D-alanine + D-alanine (EC 3.4.16.4; RXN-19253)
   enzyme: D-alanyl-D-alanine carboxypeptidase [Escherichia coli], encoded by dacD (b2010), dacA (b0632); located in periplasm (sensu Gram-negative Bacteria), inner membrane (sensu Gram-negative Bacteria)
- a protein + H2O => 2 peptide + 2 H+ (EC 3.4.24.55; 3.4.24.55-RXN)
   enzyme: protease [Escherichia coli], encoded by ptrA (b2821)
- a protein + H2O => 2 peptide + 2 H+ (EC 3.4.22.15; 3.4.22.15-RXN)
   enzyme: cathepsin L [Mus musculus], encoded by Ctsl1 (P06797); located in lysosome
- H2O + a protein => 2 peptide + 2 H+ (EC 3.4.21.-; RXN0-5103)
   enzyme: ATP-dependent HslVU protease [Escherichia coli], encoded by hslU (b3931) + hslV (b3932)
- a protein + H2O => 2 peptide + 2 H+ (EC 3.4.22.1; 3.4.22.1-RXN)
   enzyme: cathepsin B [Mus musculus], encoded by Ctsb (P10605)
- a fibrin + H2O => a peptide + a peptide (EC 3.4.21.7; 3.4.21.7-RXN)
   enzyme: plasmin, gene not recorded
- a protein + 2 H2O + ATP => 2 peptide + ADP + phosphate + 3 H+ (EC 3.4.21.53; 3.4.21.53-RXN)
   enzyme: serine protease [Escherichia coli], encoded by lon (b0439); inhibited by diisopropyl fluorophosphate, a cardiolipin, ADP
- a [peptide] with a C-terminal L-lysine + H2O => a peptide + L-lysine (EC 3.4.17.10, 3.4.17.20, 3.4.16.6, 3.4.17.12, 3.4.17.2, 3.4.17.22; RXN-19940)
   enzyme: carboxypeptidase D [Saccharomyces cerevisiae], encoded by KEX1 (YGL203C)
- a mature peptidoglycan with D,D cross-links (meso-diaminopimelate containing) + H2O => a peptidoglycan with (L-alanyl-γ-D-glutamyl-meso-2,6-diaminopimeloyl-D-alanine) tetrapeptide + a mature peptidoglycan with (L-alanyl-γ-D-glutamyl-meso-2,6-diaminopimeloyl-D-alanine) tetrapeptide (EC 3.4.-.-; RXN0-3461)
   enzyme: meso-diaminopimelic acid-D-alanyl endopeptidase [Escherichia coli], encoded by dacB (b3182); inhibited by cephalexin; located in periplasm (sensu Gram-negative Bacteria), inner membrane (sensu Gram-negative Bacteria)
   enzyme: peptidoglycan DD-endopeptidase [Escherichia coli], encoded by ampH (b0376); located in periplasm (sensu Gram-negative Bacteria), inner membrane (sensu Gram-negative Bacteria)
   enzyme: murein DD-endopeptidase [Escherichia coli], encoded by pbpG (b2134); inhibited by iodinated Bolton and Hunter derivative of ampicillin, penicillin G, sodium chloride, penem CGP31608
   enzyme: peptidoglycan DD-endopeptidase [Escherichia coli], encoded by mepS (b2175); located in outer membrane (sensu Gram-negative Bacteria)
   enzyme: peptidoglycan DD-endopeptidase [Escherichia coli], encoded by mepA (b2328)
- H2O + a protein => 2 peptide (EC 3.4.24.81; RXN-11699)
   enzyme: ADAM10 endopeptidase [Homo sapiens], encoded by ADAM10 (O14672)
- a mitochondrial preprotein including a mitochondrial targeting sequence + H2O => an MPP-processed mitochondrial protein + a peptide (EC 3.4.24.64; 3.4.24.64-RXN)
   enzyme: mitochondrial-processing peptidase [Saccharomyces cerevisiae], encoded by MAS2 (YHR024C) + MAS1 (YLR163C); cofactors: Zn2+
- S-(4-nitrobenzyl)-glutatione + H2O => S-(4-nitrobenzyl)-L-cysteinylglycine + L-glutamate (EC 3.4.19.13; RXN-19607)
   enzyme: S-(4-nitrobenzyl)-glutatione γ-glutamate hydrolase, gene not recorded (protein γ-glutamyltransferase 5 small subunit + γ-glutamyltransferase 5 large subunit)
- (glutathion-S-yl)-bimane + H2O => (γ-glutamylcysteine-S-yl)-bimane + glycine (EC 3.4.17.25; RXN-19570)
   enzyme: (glutathion-S-yl)-bimane carboxypeptidase [Saccharomyces cerevisiae], encoded by CPC (YBR139W); located in storage vacuole
   enzyme: (glutathion-S-yl)-bimane carboxypeptidase [Saccharomyces cerevisiae], encoded by PRC1 (YMR297W); located in extracellular space, storage vacuole
   enzyme: (glutathion-S-yl)-bimane carboxypeptidase [Arabidopsis thaliana], encoded by PCS1 (At5g44070); activated by Cd2+
- H2O + a protein => 2 peptide + 2 H+ (EC 3.4.22.46; 3.4.22.46-RXN)
   enzyme: L-peptidase, gene not recorded
- a peptide with an internal Lys-Lys bond + H2O => a peptide with L-lysine-L-lysine at the C-terminal + a peptide (EC 3.4.21.121; RXN-14341)
   enzyme: Aeromonas sobria serine protease [Aeromonas sobria], encoded by asp (Q9L5A4)
- a tripeptide + H2O => a proteinogenic amino acid + a dipeptide (EC 3.4.11.4; 3.4.11.4-RXN)
   enzyme: tripeptide aminopeptidase [Escherichia coli], encoded by pepT (b1127)
- [NiFe]-hydrogenase large subunit with unformed NiFe(CO)(CN)2 cofactor + H2O => a C terminal 32 amino-acid peptide + holo-[NiFe]-hydrogenase large subunit (EC 3.4.23.51; RXN0-3364)
   enzyme: hydrogenase 3 maturation protease [Escherichia coli], encoded by hycI (b2717)
- methylmercury-S-glutatione + H2O => S-(methylmercury)-L-cysteinylglycine + L-glutamate (EC 3.4.19.13; RXN-19602)
   enzyme: S-(methylmercury)glutathione γ-glutamate hydrolase, gene not recorded
- H2O + an ester of aromatic amino acids => 2 aromatic amino acid (EC 3.4.21.111; RXN-8708)
   enzyme: aqualysin I [Thermus aquaticus], encoded by pstI (P08594)
- peptidoglycan DAP-DAP crosslink + H2O => a peptidoglycan internal segment with (L-alanyl-gamma-D-glutamyl-meso-2,6-diaminopimelate) tripeptide + a peptidoglycan internal segment with (L-alanyl-gamma-D-glutamyl-meso-2,6-diaminopimeloyl-D-alanine) tetrapeptide (EC 3.4.-.-; RXN0-5407)
   enzyme: peptidogylcan LD-endopeptidase [Escherichia coli], encoded by mepK (b0926)
   enzyme: peptidoglycan LD-endopeptidase [Escherichia coli], encoded by mepA (b2328)
- a carboxypeptidase C substrate + H2O => a peptide + a proteinogenic amino acid (EC 3.4.16.5; 3.4.16.5-RXN)
   enzyme: carboxypeptidase Y (proteinase C) [Saccharomyces cerevisiae], encoded by PRC1 (YMR297W); located in extracellular space, storage vacuole
- an aminopeptidase substrate + H2O => a peptide + a proteinogenic amino acid + 2 H+ (EC 3.4.11.-; RXN0-5052)
   enzyme: aminopeptidase [Escherichia coli], encoded by mtfA (b1976)
   enzyme: aminopeptidase [Escherichia coli], encoded by ypdF (b2385); cofactors: Mn2+, Ni2+, Co2+
- β-aspartyl dipeptide + H2O => L-aspartate + a proteinogenic amino acid (EC 3.4.19.5; RXN0-3241)
   enzyme: isoaspartyl dipeptide hydrolase, gene not recorded (protein α cleavage product of IaaA + β cleavage product of IaaA)
   enzyme: isoaspartyl dipeptidase [Escherichia coli], encoded by iadA (b4328); cofactors: Zn2+
- a dipetide with an N-terminal L-aspartate + H2O => L-aspartate + a proteinogenic amino acid (EC 3.4.13.21; 3.4.13.21-RXN)
   enzyme: dipeptidase [Escherichia coli], encoded by pepE (b4021)
- a peptide with an N-terminal L-methionine + H2O => L-methionine + a peptide (EC 3.4.11.18; 3.4.11.18-RXN)
   enzyme: methionine aminopeptidase [Homo sapiens], encoded by METAP2 (P50579), METAP1 (P53582); cofactors: Co2+
   enzyme: methionine aminopeptidase [Escherichia coli], encoded by map (b0168); cofactors: Fe2+; inhibited by fumagillin (irreversible), N-(quinolin-8-yl)methanesulfonamide, 5-iodopentaphosphonate (irreversible), 2-hydroxypropyl-β-cyclodextrin, thiabendazole
- a protein + H2O => 2 peptide + 2 H+ (EC 3.4.21.-; RXN0-3182)
   enzyme: serine endoprotease [Escherichia coli], encoded by degQ (b3234), degS (b3235)
- H2O + an oligopeptide => 2 peptide (EC 3.4.24.70; 3.4.24.70-RXN)
   enzyme: oligopeptidase [Escherichia coli], encoded by prlC (b3498)
- H2O + a protein => 2 peptide + 2 H+ (EC 3.4.23.5; 3.4.23.5-RXN)
   enzyme: cathepsin D [Homo sapiens], encoded by CTSD (P07339)
- a peptide with a leader sequence + H2O => a peptide + a leader sequence (EC 3.4.21.89; 3.4.21.89-RXN)
   enzyme: leader peptidase [Escherichia coli], encoded by lepB (b2568)
- a peptidyl-dipeptidase A substrate + H2O => a peptide + a dipeptide (EC 3.4.15.1; 3.4.15.1-RXN)
   enzyme: peptidyl-dipeptidase A [Homo sapiens], encoded by ACE (P12821)
- a dipeptide + H2O => 2 proteinogenic amino acid (EC 3.4.13.18; 3.4.13.18-RXN)
   enzyme: nonspecific dipeptidase [Escherichia coli], encoded by pepD (b0237); activated by Zn2+, Co2+; located in cytosol
- a type IV prepilin + H2O => a [protein] C-terminal glycine + a cleaved type IV prepilin (EC 3.4.23.43; 3.4.23.43-RXN)
   enzyme: leader peptidase [Escherichia coli], encoded by gspO (b3335)
- a protein + H2O => 2 peptide + 2 H+ (EC 3.4.11.-; RXN0-5195)
   enzyme: alanyl aminopeptidase [Escherichia coli], encoded by pepN (b0932); located in cytosol, inner membrane (sensu Gram-negative Bacteria)
- H2O + type-1 transmembrane proteins => cleaved type-1 transmembrane proteins (EC 3.4.21.105; 3.4.21.105-RXN)
   enzyme: rhomboid protease [Escherichia coli], encoded by glpG (b3424)
- β-homovaline-β-homoalanine-β-homoleucine + H2O => (3R)-β-leucine + L-β-homoalanyl-L-β-homoleucine (EC 3.4.11.25; RXN-12323)
   enzyme: β-peptidyl aminopeptidase, gene not recorded (protein β-peptidyl aminopeptidase β subunit + β-peptidyl aminopeptidase α subunit)
- a peptide with an N-terminal Xaa-L-proline + H2O => a proteinogenic amino acid + a peptide with an N-terminal L-proline + H+ (EC 3.4.11.9; 3.4.11.9-RXN)
   enzyme: proline aminopeptidase [Escherichia coli], encoded by pepP (b2908); cofactors: Mn2+; activated by Mn2+
- H2O + a β-amyloid precursor protein => a β-cleaved soluble APP peptide + a β-cleaved C-terminal membrane-associated APP peptide (EC 3.4.23.45; RXN-11701)
   enzyme: memapsin 1 [Homo sapiens], encoded by BACE2 (CDA13)
- S-methylglutathione + H2O => S-methyl-L-cysteinylglycine + L-glutamate (EC 3.4.19.13; RXN-19608)
   enzyme: S-methylglutathione γ-glutamate hydrolase, gene not recorded (protein γ-glutamyltransferase 5 small subunit + γ-glutamyltransferase 5 large subunit)
   enzyme: S-methyl-L-cysteineglycine γ-glutamate hydrolase, gene not recorded
- S-benzyl-glutatione + H2O => S-benzyl-γ-glutamylcysteine + glycine (EC 3.4.17.25; RXN-19571)
   enzyme: S-benzyl-glutatione carboxypeptidase [Arabidopsis thaliana], encoded by PCS1 (At5g44070); activated by Cd2+
- an oligopeptide + H2O => 2 peptide (EC 3.4.21.83; 3.4.21.83-RXN)
   enzyme: oligopeptidase [Escherichia coli], encoded by ptrB (b1845); inhibited by Protamines (competitive)
- a peptide with an internal L-Lys-L-Arg motif + H2O => a peptide with lysine-arginine at the C-terminal + a peptide (EC 3.4.21.121; RXN-14342)
   enzyme: Aeromonas sobria serine protease [Aeromonas sobria], encoded by asp (Q9L5A4)
- H2O + a β-amyloid precursor protein => a β-cleaved soluble APP peptide + a β-cleaved C-terminal membrane-associated APP peptide (EC 3.4.23.46; RXN-11697)
   enzyme: memapsin 2 [Homo sapiens], encoded by BACE1 (P56817)
- a protein + H2O => 2 peptide + 2 H+ (EC 3.4.22.44; 3.4.22.44-RXN)
   enzyme: nuclear inclusion protein A [Bean common mosaic necrosis virus NL-3], encoded by Q65399
- a dipeptide with a C-terminal L-proline + H2O => a proteinogenic amino acid + L-proline (EC 3.4.13.9; 3.4.13.9-RXN)
   enzyme: Xaa-Pro dipeptidase [Escherichia coli], encoded by pepQ (b3847); cofactors: Mn2+
- a [protein] with an N-terminal L-arginine + H2O => L-arginine + a peptide (EC 3.4.11.-; RXN0-3261)
   enzyme: alkaline phosphatase aminopeptidase [Escherichia coli], encoded by iap (b2753); activated by Mg2+ (allosteric)
- H2O + a RAD21 cohesin subunit => 2 peptide (EC 3.4.22.49; RXN-11693)
   enzyme: separase [Homo sapiens], encoded by ESPL1 (Q14674)
